Receptor: Raf1
Organism: Mus musculus
Protein name: RAF proto-oncogene serine/threonine-protein kinase

Ligands in cell-cell communication lists:
Rb1 (Retinoblastoma-associated protein): listed by Ding 2016